microRNA: hsa-miR-708-3p
Species: Homo sapiens
Database: miRTarBase
Content: experimentally tested microRNA to target interactions; genes are those of the organism named

Repressed targets with strong evidence (4):
- TEX261 (testis expressed 261): Luciferase reporter assay; PMID 20445018
- MPL (MPL proto-oncogene, thrombopoietin receptor): Luciferase reporter assay, Western blot; PMID 20445018
- N4BP1 (NEDD4 binding protein 1): Luciferase reporter assay; PMID 20445018
- OTUB1 (OTU deubiquitinase, ubiquitin aldehyde binding 1): Luciferase reporter assay; PMID 20445018

Weak evidence from HITS-CLIP, PMID 23313552 (3):
DENND5B, RAP2B, TM4SF1

Weak evidence from HITS-CLIP, PMID 23824327 (3):
- ASXL3 (ASXL transcriptional regulator 3)
- C8orf44-SGK3 (C8orf44-SGK3 readthrough)
- SGK3 (serum/glucocorticoid regulated kinase family member 3)

Weak evidence from PAR-CLIP, PMID 20371350 (5):
- AKT3 (AKT serine/threonine kinase 3)
- ARPP19 (cAMP regulated phosphoprotein 19)
- CCDC6 (coiled-coil domain containing 6)
- NUCLEOLIN (nucleolin multifunctional protein)
- WDR26 (WD repeat domain 26)

Weak evidence from PAR-CLIP, PMID 21572407 (5):
SMC5, RNF138, MARCHF6, CRLF3, ARK2N

Weak evidence from PAR-CLIP, PMID 22012620 (4):
HNRNPA2B1 GP5 CCDC169 DPP8

Weak evidence from PAR-CLIP, PMID 22100165 (1):
KCNJ10

Weak evidence from PAR-CLIP, PMID 23446348 (6):
- C1orf21 (chromosome 1 open reading frame 21)
- SCAMP1 (secretory carrier membrane protein 1)
- PSAT1 (phosphoserine aminotransferase 1)
- FGF2 (fibroblast growth factor 2)
- KLHL15 (kelch like family member 15)
- PHACTR2 (phosphatase and actin regulator 2)

Weak evidence from PAR-CLIP, PMID 23592263 (6):
BCL2L11, G2E3, RAD51AP1, RASGRP3, SEPTIN8, SUB1

Weak evidence from PAR-CLIP, PMID 24398324 (1):
- TMBIM6 (transmembrane BAX inhibitor motif containing 6)

Weak evidence from PAR-CLIP, PMID 26701625 (1):
COPZ1

Weak evidence from PAR-CLIP, PMID 27292025 (1):
SH3BP2
